CD19 mutation
KEGG variant 930v1, Homo sapiens
Type: Loss of function
Gene: CD19  CD19 molecule

Variations:
mutations; OmimVar: 107265

Networks:
TCR/BCR signaling (nt06537)

Diseases:
Common variable immunodeficiency (H00088)

References:
van Zelm MC et al. An antibody-deficiency syndrome due to mutations in the CD19 gene. N Engl J Med 354:1901-12 (2006) PMID:16672701
